OR11A1 (olfactory receptor, family 11, subfamily A, member 1)
Signalling relations curated in SPIKE. Organism: Homo sapiens.

- Member of: Olfactory receptors-F11 (family)